Curated chemical-gene interactions, Comparative Toxicogenomics Database
Organism: Bos taurus

Interactions in context:
- the compound inhibits the reaction [Bezafibrate results in increased phosphorylation of NOS3 protein] (PMID 16256120)

Compound: MK-886 (MeSH C060893)
